Regulation of autophagy enabled by snapin Drer
GO-CAM causal activity model. Organism: Danio rerio.
Gene products: snapin

Activities:
1. activity of snapin [mutant phenotype: PMID 40930097]
   is causally upstream of or within brain development [mutant phenotype: PMID 40930097]

2. activity of snapin [mutant phenotype: PMID 40930097]
   is causally upstream of or within regulation of autophagy [mutant phenotype: PMID 40930097]